EC 2.4.1.86: N-acetyl-beta-D-glucosaminide beta-(1,3)-galactosyltransferaselceramide beta-galactosyltransferase (BRENDA)
Reaction: UDP-alpha-D-galactose + N-acetyl-beta-D-glucosaminyl-R = UDP + beta-D-galactosyl-(1->3)-N-acetyl-beta-D-glucosaminyl-R
Class: Transferases > Glycosyltransferases > Hexosyltransferases
Synonyms: beta1,4GalT-4, galactosyltransferase, uridine diphosphogalactose-acetyl-glucosaminylgalactosylglucosylceramide, GalT-4, glucosaminylgalactosylglucosylceramide beta-galactosyltransferase, LcOseCer:GT, paragloboside synthase, UDP-Gal:LcOse3Cer beta1,4-galactosyltransferase, UDP-galactose:N-acetyl-beta-D-glucosaminyl-(1->3)-beta-D-galactosyl-(1->4)-beta-D-glucosyl-(1<->1)-ceramide 3-beta-D-galactosyltransferase, UDPgalactose:N-acetyl-D-glucosaminyl-1,3-D-galactosyl-1,4-D-glucosylceramide beta-D-galactosyltransferase
KEGG pathways: Glycosphingolipid biosynthesis - lacto and neolacto series
MetaCyc pathways: ABH and Lewis epitopes biosynthesis from type 1 precursor disaccharide; biosynthesis of Lewis epitopes (H. pylori); complex N-linked glycan biosynthesis (plants); lacto-series glycosphingolipids biosynthesis; neolacto-series glycosphingolipids biosynthesis

Protein:
- Oryctolagus cuniculus, Mus musculus, Rattus norvegicus, Homo sapiens [Basu 1972, Basu 1996, Chou 1994, Basu 2004]
- embryo; Gallus gallus [Basu 1998]
- fetus with Tay-Sachs disease; Homo sapiens [Basu 1979]

Natural substrates and products:
- UDPgalactose + N-acetyl-D-glucosaminyl-1,3-beta-D-galactosyl-1,4-D-glucosylceramide -> UDP + 1,4-beta-D-galactosyl-N-acetyl-D-glucosaminyl-1,3-beta-D-galactosyl-1,4-D-glucosylceramide (enzyme is involved in biosynthesis of glycosphingolipids); Gallus gallus [Basu 1998]
- UDPgalactose + N-acetyl-D-glucosaminyl-1,3-beta-D-galactosyl-1,4-D-glucosylceramide -> UDP + 1,4-beta-D-galactosyl-N-acetyl-D-glucosaminyl-1,3-beta-D-galactosyl-1,4-D-glucosylceramide (enzyme is involved in the synthesis in vitro of gangliosides and blood group-related glycosphingolipids); Homo sapiens [Basu 1979]
- UDPgalactose + N-acetyl-D-glucosaminyl-1,3-beta-D-galactosyl-1,4-D-glucosylceramide -> UDP + 1,4-beta-D-galactosyl-N-acetyl-D-glucosaminyl-1,3-beta-D-galactosyl-1,4-D-glucosylceramide (the enzyme catalyzes the terminal step in the synthesis of neolactotetraosylceramide); Rattus norvegicus [Chou 1994]

Substrates and products:
- UDPglucose cannot substitute for UDPgalactose, Tay-Sachs ganglioside (GM2) is a poor galactose acceptor; Oryctolagus cuniculus [Basu 1972]
- UDPgalactose + GalNAcbeta1-4Galbeta1-4Glcbeta1-1ceramide -> UDP + Galbeta1,4-GalNAcbeta1-4Galbeta1-4Glcbeta1-1ceramide (45% of the activity with N-acetyl-D-glucosaminyl-1,3-beta-D-galactosyl-1,4-D-glucosylceramide); Rattus norvegicus [Chou 1994]
- UDPgalactose + N-acetyl-D-glucosaminyl-1,3-beta-D-galactosyl-1,4-D-glucosylceramide -> UDP + 1,4-beta-D-galactosyl-N-acetyl-D-glucosaminyl-1,3-beta-D-galactosyl-1,4-D-glucosylceramide; Homo sapiens, Oryctolagus cuniculus, Gallus gallus, Mus musculus, Rattus norvegicus [Basu 1979, Basu 1972, Basu 1998, Basu 1996, Chou 1994]

Metals and ions:
- Cd2+ (6-7% of the activity with Mn2+); Oryctolagus cuniculus [Basu 1972]
- Co2+ (6-7% of the activity with Mn2+); Oryctolagus cuniculus [Basu 1972]
- Mg2+ (4% of the activity with Mn2+); Rattus norvegicus [Chou 1994]
- Mg2+ (6-7% of activity with Mn2+); Oryctolagus cuniculus [Basu 1972]
- Mn2+ (optimal concentration is 10-15 mM); Rattus norvegicus [Chou 1994]
- Mn2+ (required); Oryctolagus cuniculus, Mus musculus, Rattus norvegicus [Basu 1972, Basu 1996, Chou 1994]

Activators (+):
- deoxycholate (required, most effective detergent); Rattus norvegicus [Chou 1994]
- detergent (required for in vitro activity, deoxycholate is most effective); Rattus norvegicus [Chou 1994]

Inhibitors (-):
- diisothiocyanato stilbene 4,4-disulfonate (irreversible inhibition by binding to a UDP binding site); Gallus gallus [Basu 1998]
- EDTA (complete inhibition); Oryctolagus cuniculus [Basu 1972]

KM:
- 0.034 mM for N-acetyl-D-glucosaminyl-1,3-beta-D-galactosyl-1,4-D-glucosylceramide; Rattus norvegicus [Chou 1994]
- 0.11 mM for N-acetyl-D-glucosaminyl-1,3-beta-D-galactosyl-1,4-D-glucosylceramide; Mus musculus [Basu 1996]
- 0.119 mM for N-acetyl-D-glucosaminyl-1,3-beta-D-galactosyl-1,4-D-glucosylceramide; Gallus gallus [Basu 1998]
- 0.12 mM for UDPgalactose; Oryctolagus cuniculus [Basu 1972]
- 0.126 mM for UDPgalactose; Gallus gallus [Basu 1998]
- 0.25 mM for UDPgalactose; Mus musculus [Basu 1996]
- 0.5 mM for N-acetyl-D-glucosaminyl-1,3-beta-D-galactosyl-1,4-D-glucosylceramide; Oryctolagus cuniculus [Basu 1972]

Specific activity:
- 1.344 µmol/min/mg; Mus musculus [Basu 1996]

Localisation:
- Golgi membrane; Homo sapiens [Basu 2004]
- microsome; Rattus norvegicus [Chou 1994]

Source tissue:
- bone marrow; Oryctolagus cuniculus [Basu 1972]
- brain (adult cortex, activity is enriched 5fold higher in the white matter than in the gray matter of the young adult brain); Rattus norvegicus [Chou 1994]
- brain (embryonic); Gallus gallus [Basu 1998]
- cerebellum (specific activity is reduced by 50% soon after birth and then remains practically the same with development); Rattus norvegicus [Chou 1994]
- Colo-205 cell (during progression of apoptosis with increasing concentrations of L-1-phenyl-2-hexadecanoylamino-3-morpholino-1-propanol, the enzyme activity is decreased significantly. Theses changes in specific activity could be the resultant of decreased gene expression of the enzyme); Homo sapiens [Basu 2004]
- P-1798 cell (mineral oil induced); Mus musculus [Basu 1996]
- SK-BR-3 cell; Homo sapiens [Basu 2004]
- Tay-Sachs disease specific cell type (SV40-transformed glial cell culture derived from the cerebrum of a human fetus with Tay-Sachs disease specific cell type); Homo sapiens [Basu 1979]

pH optimum:
- 6.4; Oryctolagus cuniculus [Basu 1972]
- 6.5-7; Mus musculus [Basu 1996]
- 7.4; Rattus norvegicus [Chou 1994]

Stability:
- the purified enzyme is partially stabilized in presence of phospholipid liposomes; Mus musculus [Basu 1996]

Cloning:
- expression as a soluble glutathione-S-transferase fusion protein in Escherichia coli; Gallus gallus [Basu 1998]

Purification:
- partial; Oryctolagus cuniculus [Basu 1972]

Names used:
- beta1,4GalT-4; Homo sapiens [Basu 2004]
- UDP-Gal:LcOse3Cer beta1,4-galactosyltransferase; Homo sapiens [Basu 2004]

References:
[Basu 1979] Basu, M.; Presper, K.A.; Basu, S.; Hoffmann, L.M.; Brooks, S.E. Differential activities of glycolipid glycosyltransferases in Tay-Sachs disease: studies in cultured cells from cerebrum (1979), Proc. Natl. Acad. Sci. USA, 76, 4270-4274.
[Basu 1972] Basu, M.; Basu, S. Enzymatic synthesis of a tetraglycosylceramide by a galactosyltransferase from rabbit bone marrow (1972), J. Biol. Chem., 247, 1489-1495.
[Basu 1998] Basu, S.S.; Dastgheib, S.; Ghosh, S.; Basu, M.; Kelly, P.; Basu, S. Purification and characterization of avian glycolipid: beta-galactosyltransferases (GalT-4 and GalT-3): cloning and expression of truncated bGalT-4 (1998), Acta Biochim. Pol., 45, 451-467.
[Basu 1996] Basu, M.; Weng, S.A.; Tang, H.; Khan, F.; Rossi, F.; Basu, S. Biosynthesis in vitro of neolactotetraosylceramide by a galactosyltransferase from mouse T-lymphoma: purification and kinetic studies; synthesis of neolacto and polylactosamine core (1996), Glycoconjugate J., 13, 423-432.
[Chou 1994] Chou, D.K.; Jungalwala, F.B. Characterization and developmental expression of lactotriosylceramide:galactosyltransferase for the synthesis of neolactotetraosylceramide in the nervous system (1994), J. Neurochem., 62, 307-314.
[Basu 2004] Basu, S.; Ma, R.; Mikulla, B.; Bradley, M.; Moulton, C.; Basu, M.; Banerjee, S.; Inokuchi, J. Apoptosis of human carcinoma cells in the presence of inhibitors of glycosphingolipid biosynthesis: I. Treatment of Colo-205 and SKBR3 cells with isomers of PDMP and PPMP (2004), Glycoconj. J., 20, 157-168.